Text mining of the figure suggests these Homo sapiens genes: NOTCH1, NOTCH2, CLEC4D

Caption: A. Notch1 heterodimerization domain mutations in T-ALL. HD mutations destabilize the receptor and lead to constitutive ligand-independent proteolytic activation (right). HD-mutated Notch1 receptors also remain sensitive to ligand-mediated activation (left). Both ligand-independent and ligand-dependent inputs can contribute to Notch signaling in malignant T cells.B. Notch1/2 PEST domain mutations in T-ALL and B cell lymphoproliferative disorders. PEST mutations truncate the PEST domain, leading to decreased proteasomal degradation and increased half-life of cleaved ICN1/2. Notch signaling through PEST-mutated receptors requires ligand-dependent activation. The most frequent disease associations are shown as follows: T-ALL, T cell acute lymphoblastic leukemia; CLL, chronic lymphocytic leukemia; MCL, mantle cell lymphoma; FL, follicular lymphoma; SMZL, splenic marginal zone lymphoma; DLBCL, diffuse large B cell lymphoma.
Paper: Oncogenic Notch signaling in T and B cell lymphoproliferative disorders. Mark Y. Chiang, et al. Curr Opin Hematol. ;23(4):362-370. PMC4962559, F2
Pathway figure: Oncogenic Notch signaling in T and B cell lymphoproliferative disorders
